DDX23 (DEAD-box helicase 23)
Homo sapiens, CollecTRI2

Regulator class: candidate transcription cofactor
Content: signed links from curated resources and from text mining of abstracts (ExTRI2); counts in brackets are statements of an increase or a decrease

Activated targets (3):
- FOXM1 (forkhead box M1): ExTRI2 (2 up, 0 down); PMID 34966670
- IRF3 (interferon regulatory factor 3): ExTRI2; PMID 31620127
- LINC00630 (long independently transcribed non-coding RNA 630): ExTRI2; PMID 28473661
